Xpo1: innate immunity interactions
Curated in InnateDB. Organism: Mus musculus.

- Eed physically associates with Xpo1 (physical association). coimmunoprecipitation, stem cell, embryo, PMID 24457600